Lipoprotein biosynthesis (diacylglyceryl transfer) in Francisella tularensis subsp. novicida (strain ATCC 15482 / CCUG 33449 / U112)

Class: Protein modification

Member: Phosphatidylglycerol--prolipoprotein diacylglyceryl transferase, gene lgt (FTN_1247), UniProt A0Q7B3, EC 2.5.1.145
  L-cysteinyl-[prolipoprotein] + a 1,2-diacyl-sn-glycero-3-phospho-(1'-sn-glycerol) = an S-1,2-diacyl-sn-glyceryl-L-cysteinyl-[prolipoprotein] + sn-glycerol 1-phosphate + H(+) [RHEA:56712]
  Location: Cell inner membrane; Multi-pass membrane protein
  Function: Catalyzes the transfer of the diacylglyceryl group from phosphatidylglycerol to the sulfhydryl group of the N-terminal cysteine of a prolipoprotein, the first step in the formation of mature lipoproteins.
  Evidence for the pathway: by sequence model
